lysine 5,6-aminomutase
EC 5.4.3.3
Class: Isomerases > Intramolecular transferases > Transferring amino groups
Systematic name: (3S)-3,6-diaminohexanoate 5,6-aminomutase
Also called: beta-lysine 5,6-aminomutase; beta-lysine mutase; L-beta-lysine 5,6-aminomutase; D-lysine 5,6-aminomutase; D-alpha-lysine mutase; adenosylcobalamin-dependent D-lysine 5,6-aminomutase

[Reaction]
* (1) (3S)-3,6-diaminohexanoate = (3S,5S)-3,5-diaminohexanoate
* (2) D-lysine = (2R,5S)-2,5-diaminohexanoate

[Reactions in KEGG]
* (3S)-3,6-Diaminohexanoate <=> (3S,5S)-3,5-Diaminohexanoate (R03275)
* D-Lysine <=> (2R,5S)-2,5-Diaminohexanoate (R02852)

[Substrates]
* (3S)-3,6-diaminohexanoate; D-lysine

[Products]
* (3S,5S)-3,5-diaminohexanoate; (2R,5S)-2,5-diaminohexanoate

[Pathways]
* Lysine degradation (map00310)
* D-Amino acid metabolism (map00470)
* Metabolic pathways (map01100)

[Comment]
* This enzyme is a member of the 'AdoMet radical' (radical SAM) family. It requires pyridoxal 5'-phosphate and adenosylcobalamin for activity. A 5'-deoxyadenosyl radical is generated during the reaction cycle by reductive cleavage of adenosylcobalamin, which is regenerated at the end of the reaction.

[Orthologs]
* beta-lysine 5,6-aminomutase alpha subunit (kamD, K01844)
* beta-lysine 5,6-aminomutase beta subunit (kamE, K18011)

[History]
* EC 5.4.3.3 created 1972 (EC 5.4.3.4 created 1972, incorporated 2017), modified 2017

[References]
* Stadtman TC and Tsai L. A cobamide coenzyme dependent migration of the epsilon-amino group of D-lysine. Biochem Biophys Res Commun 28:920-6 (1967) PMID:4229021
* Stadtman TC and Renz P. Anaerobic degradation of lysine. V. Some properties of the cobamide coenzyme-dependent beta-lysine mutase of Clostridium sticklandii. Arch Biochem Biophys 125:226-39 (1968) PMID:5649516
* Morley CG and Stadtman TC. Studies on the fermentation of D-alpha-lysine. Purification and properties of an adenosine triphosphate regulated B 12-coenzyme-dependent D-alpha-lysine mutase complex from Clostridium sticklandii. Biochemistry 9:4890-900 (1970) PMID:5480154
* Retey J et al. Zur Kenntnis der beta-Lysin-Mutase-Reaktion: mechanismus und sterischer Verlauf. Helv Chim Acta 61:2989-2998 (1978)
* Chang CH and Frey PA. Cloning, sequencing, heterologous expression, purification, and characterization  of adenosylcobalamin-dependent D-lysine 5, 6-aminomutase from Clostridium sticklandii. J Biol Chem 275:106-14 (2000) PMID:10617592
* Tang KH et al. Identification of a novel pyridoxal 5'-phosphate binding site in adenosylcobalamin-dependent lysine 5,6-aminomutase from Porphyromonas gingivalis. Biochemistry 41:8767-76 (2002) PMID:12093296
* Tang KH et al. Radical triplets and suicide inhibition in reactions of 4-thia-D- and 4-thia-L-lysine with lysine 5,6-aminomutase. Biochemistry 48:8151-60 (2009) PMID:19634897
* Berkovitch F et al. A locking mechanism preventing radical damage in the absence of substrate, as revealed by the x-ray structure of lysine 5,6-aminomutase. Proc Natl Acad Sci U S A 101:15870-5 (2004) PMID:15514022
